Reaction: H2O + L-Galactose 1-phosphate <-> Phosphate + L-Galactose (SABIO-RK)
MetaNetX Reaction: MNXR150035

Actinidia deliciosa: L-galactose 1-phosphate phosphatase (EC 3.1.3.93), Q5U789. Source: A highly specific L-galactose-1-phosphate phosphatase on the path to ascorbate biosynthesis (PMID 15550539).
  L-Galactose 1-phosphate + H2O => Phosphate + L-Galactose; tissue berry; cofactor Mg2+; rate law Michaelis-Menten; pH 7, 30 °C; concentration(L-Galactose 1-phosphate) 0.0002 M, concentration(Mg2+) 0.0048 M, Km(L-Galactose 1-phosphate) 2.2e-05 ± 1e-06 M
  L-Galactose 1-phosphate + H2O => Phosphate + L-Galactose; tissue berry; cofactor Mg2+; pH 7, 30 °C; concentration(Mg2+) 0 to 0.002 M, Activation constant(Mg2+) 0.0002 ± 4e-05 M, concentration(L-Galactose 1-phosphate) 0.0002 M
  L-Galactose 1-phosphate + H2O => L-Galactose + Phosphate; tissue berry; cofactor Mg2+; rate law Substrate inhibition; pH 7, 30 °C; concentration(L-Galactose 1-phosphate) 0.0002 M, Ki(Mg2+) 0.00046 ± 7e-05 M, concentration(Mg2+) 0 to 0.009 M
  H2O + L-Galactose 1-phosphate => Phosphate + L-Galactose; tissue berry; cofactor Mg2+; rate law Michaelis-Menten; pH 7, 30 °C; concentration(L-Galactose 1-phosphate) 0.0002 M, concentration(Mg2+) 0.0018 M, Km(L-Galactose 1-phosphate) 4.1e-05 ± 2e-06 M
  H2O + L-Galactose 1-phosphate => Phosphate + L-Galactose; cofactor Mg2+; rate law Michaelis-Menten; recombinant; pH 7, 30 °C; concentration(Mg2+) 0.002 M, Km(L-Galactose 1-phosphate) 0.00015 ± 2e-05 M, concentration(L-Galactose 1-phosphate) 0.0002 M
  L-Galactose 1-phosphate + H2O => L-Galactose + Phosphate; cofactor Mg2+; recombinant; pH 7, 30 °C; concentration(Mg2+) 0 to 0.002 M, concentration(L-Galactose 1-phosphate) 0.0002 M, Activation constant(Mg2+) 0.00047 ± 0.00016 M
  H2O + L-Galactose 1-phosphate => L-Galactose + Phosphate; cofactor Mg2+; rate law Substrate inhibition; recombinant; pH 7, 30 °C; concentration(L-Galactose 1-phosphate) 0.0002 M, Ki(Mg2+) 0.0134 ± 0.0059 M, concentration(Mg2+) 0 to 0.009 M
  L-Galactose 1-phosphate + H2O => Phosphate + L-Galactose; inhibited by Li+; cofactor Mg2+; rate law Inhibition; recombinant; pH 7, 30 °C; concentration(L-Galactose 1-phosphate) 0.0002 M, Ki(Li+) 0.0037 ± 0.0004 M, concentration(Mg2+) 0.002 M
Arabidopsis thaliana: L-galactose 1-phosphate phosphatase (EC 3.1.3.93), VTC4 (Q9M8S8). Source: A highly specific L-galactose-1-phosphate phosphatase on the path to ascorbate biosynthesis (PMID 15550539).
  L-Galactose 1-phosphate + H2O => Phosphate + L-Galactose; tissue shoot; cofactor Mg2+; pH 7, 30 °C; Activation constant(Mg2+) 1.6e-05 ± 4e-06 M, concentration(Mg2+) 0 to 0.002 M, concentration(L-Galactose 1-phosphate) 0.0002 M
  L-Galactose 1-phosphate + H2O => Phosphate + L-Galactose; tissue shoot; cofactor Mg2+; rate law Substrate inhibition; pH 7, 30 °C; Ki(Mg2+) 0.00062 ± 0.00017 M, concentration(Mg2+) 0 to 0.009 M, concentration(L-Galactose 1-phosphate) 0.0002 M
  L-Galactose 1-phosphate + H2O => Phosphate + L-Galactose; tissue shoot; cofactor Mg2+; rate law Michaelis-Menten; pH 7, 30 °C; Km(L-Galactose 1-phosphate) 4.4e-05 ± 3e-06 M, concentration(L-Galactose 1-phosphate) 0.0002 M, concentration(Mg2+) 0.002 M